Candidate Homo sapiens genes, from OCR of the figure and alias matching: DDR1, DDR2, TYRP1, TDO2

Caption: Kyn signaling through AhR activation and increased hpol κ expression leads to constitutive DDR/RSR activation and higher levels of endogenous DNA damage. A model depicting the relationship between aberrant Kyn signaling, AhR activation, and over-expression of hpol κ is shown. Modulation at any point along this pathway alters endogenous DNA damage levels in glioblastoma cells.
Paper: Kynurenine signaling increases DNA polymerase kappa expression and promotes genomic instability in glioblastoma cells. April C.L. Bostian, et al. Chem Res Toxicol. ;29(1):101-108. PMC4718841, Figure 5
Pathway figure: Kyn signaling through AhR activation and increased hpol K expression leads to constitutive DDR/RSR activation and higher levels of endogenous DNA damage
